Organism: Homo sapiens

Regulation collected from pathway and interaction resources:
1. SIM2 (Single-minded homolog 2) activates [this gene product] [HINT, HPRD, Lit-BM-17, SIGNOR; PMID 14701734, 27472814, 33961781, 9020169, 9271372, 11782478]
2. HIF1AN (Hypoxia-inducible factor 1-alpha inhibitor) acts on [this gene product] [ACSN, InnateDB; PMID 11641274, 12042299, 12080085, 12215170, 24145445]
3. CSNK2A1 (Casein kinase II subunit alpha) inhibits (majority of sources) or activates [this gene product] [HPRD, HPRD-phos, PhosphoPoint, PhosphoSite, SIGNOR, Wang, iPTMnet, phosphoELM; PMID 16129408, 18669648, 34912030]
4. SIM1 (Single-minded homolog 1) activates (majority of sources) or inhibits [this gene product] [HINT, HPRD, Lit-BM-17, SIGNOR; PMID 27472814, 9020169, 11782478]
5. EP300 (Histone acetyltransferase p300) activates [this gene product] [HPRD, SPIKE, Wang; PMID 10999956, 12573436]
6. AKT1 (RAC-alpha serine/threonine-protein kinase) activates [this gene product] [HINT, Wang; PMID 15833858]
7. APEX1 (DNA repair nuclease/redox regulator APEX1) activates [this gene product] [SPIKE, Wang; PMID 10671489]
8. CREBBP (Histone lysine acetyltransferase CREBBP) activates [this gene product] [SPIKE, Wang; PMID 12573436]
9. HEY2 (Hairy/enhancer-of-split related with YRPW motif protein 2) inhibits [this gene product] [HPRD, MPPI, Wang; PMID 10692439]
10. SENP6 (Sentrin-specific protease 6) acts on [this gene product] [HPRD, HPRD-phos; PMID 12354770]
11. STAT1 (Signal transducer and activator of transcription 1-alpha/beta) activates [this gene product] [SPIKE; PMID 19646959]
12. TXN (Thioredoxin) activates [this gene product] [SPIKE; PMID 19737086]
13. UBE2I (SUMO-conjugating enzyme UBC9) acts on [this gene product] [HPRD, HPRD-phos; PMID 12354770]
14. Signalling regulators without a cited paper, each inhibits [this gene product]: ASPH [Wang]
15. AHR (Aryl hydrocarbon receptor) induces transcription of [this gene product] [ExTRI, TRRUST, DoRothEA confidence D; PMID 11238907, 14529614, 19255421, 23196670, 8631989]
16. HIF1A (Hypoxia-inducible factor 1-alpha) induces transcription of [this gene product] [ExTRI, TRRUST, DoRothEA confidence D; PMID 12239177, 20440072]
17. AR (Androgen receptor) regulates transcription of [this gene product] [HTRIdb; PMID 20610535]
18. E2F2 (Transcription factor E2F2) induces transcription of [this gene product] [ExTRI, NTNU.Curated; PMID 20573986]
19. FOXP3 (Forkhead box protein P3) regulates transcription of [this gene product] [HTRIdb; PMID 20554955]
20. MLX (Max-like protein X) represses transcription of [this gene product] [ExTRI, NTNU.Curated; PMID 19833882]
21. MLXIPL (Carbohydrate-responsive element-binding protein) represses transcription of [this gene product] [ExTRI, NTNU.Curated; PMID 19833882]
22. PHB2 (Prohibitin-2) represses transcription of [this gene product] [TRRUST; PMID 21256954]
23. hsa-miR-107 targets the mRNA of [this gene product] [miRTarBase; PMID 20308559]
24. hsa-miR-221 targets the mRNA of [this gene product] [miRTarBase; PMID 24329418]
25. Phosphorylation at Ser77 by CSNK2A1 [HPRD, KEA, PhosphoSite, SIGNOR, phosphoELM; PMID 16129408, 18669648]
26. Sumoylation at Lys230 by SENP6 [HPRD; PMID 12354770]
27. Sumoylation at Lys245 by UBE2I [HPRD; PMID 12354770]
28. Binding partners, no direction known: AHRR [HPRD, Lit-BM-17, SPIKE; PMID 9887096]; AIP [HINT, HPRD; PMID 11259606, 9111057]; [this gene product] [HINT, HPRD, MPPI; PMID 16181639, 16520375, 23240775, 25627682, 26226049, 8927054, 9704006, 11502749, 12354770]; EPAS1 [BioGRID, DIP, HINT, HPRD, IntAct, KEGG, Lit-BM-17, MPPI, SPIKE, Wang; PMID 15192019, 19129502, 32461361, 19196990, 23434853, 11018023, 14668441, 16181639, 19845609, 19950993, 23363003, 23796364, 25627682, 26160453, 26226049, 27595393, 27635045, 37403966, 9079689, 9113979, 9576906, 9704006, 23275444]; ESR1 [HINT, HPRD; PMID 15837795, 9611253]; GTF2F2 [HPRD, SPIKE; PMID 8794892]; HEY1 [HPRD, MPPI; PMID 10692439]; HIF3A [HINT, InnateDB; PMID 16126907, 26160453]; NCOA1 [HPRD, Lit-BM-17, Wang; PMID 10594042, 12024042]; NCOA2 [HPRD, Lit-BM-17, SPIKE; PMID 12024042]; NCOR2 [HPRD, SPIKE; PMID 10395741, 17145710]; NPAS4 [HINT, HPRD, SPIKE; PMID 14701734, 27472814]; PML [BioGRID, HPRD, SPIKE; PMID 12354770]; PTGES3 [HPRD, SPIKE; PMID 11879970, 11259606]; SMAD9 [HPRD, SPIKE; PMID 15231748]; SP1 [SPIKE, Wang; PMID 10471301]; TRIP11 [BioGRID, HINT, HPRD; PMID 23240775, 15485806, 19324882, 21512126]

Intercellular roles and location: intracellular
NetPath pathways: Androgen receptor (AR)

Target: ARNT
Identifier: P27540
Protein name: Aryl hydrocarbon receptor nuclear translocator